Enzyme: GRK5 (G protein-coupled receptor kinase 5)
Species: Homo sapiens
Database: iPTMnet

Substrates (phosphorylation sites) (15):
- ADRB2 (adrenoceptor beta 2): S396 (HPRD); S401 (HPRD); S407 (HPRD); S411 (HPRD); T384 (HPRD); T393 (HPRD); S355 (neXtProt); S356 (neXtProt); S396 (neXtProt); S401 (neXtProt); S407 (neXtProt); S411 (neXtProt); T384 (neXtProt); T393 (neXtProt); PMID 8662852, 18034461, 20038610
- ARRB1 (arrestin beta 1): S412 (neXtProt); S412 (UniProt); PMID 19661922
- BDKRB2 (bradykinin receptor B2): S366 (HPRD); S373 (HPRD); S375 (HPRD); S366 (SIGNOR); S373 (SIGNOR); S375 (SIGNOR); PMID 11517230
- CXCR4 (C-X-C motif chemokine receptor 4): S339 (RLIMS-P); PMID 24632620
- GPR35 (G protein-coupled receptor 35): S300 (UniProt); S303 (UniProt); PMID 35101446
- GRK5 (G protein-coupled receptor kinase 5): S484 (HPRD); T485 (HPRD); S484 (UniProt); T485 (UniProt); PMID 18669648, 19651622, 20068231, 8144599
- LRP6 (LDL receptor related protein 6): S1448 (neXtProt); S1450 (neXtProt); S1490 (neXtProt); S1508 (neXtProt); S1590 (neXtProt); S1607 (neXtProt); T1572 (neXtProt); S1490 (UniProt); PMID 19801552, 16341017
- MSN (moesin): T66 (RLIMS-P); PMID 24755472
- NFKBIA (NFKB inhibitor alpha): S32 (neXtProt); PMID 19796012
- NPM1 (nucleophosmin 1): S4 (RLIMS-P); PMID 22467873
- SNCA (synuclein alpha): S129 (HPRD); S129 (neXtProt); S129 (SIGNOR); S129 (UniProt); PMID 10617630, 10852916, 16957079
- SNCB (synuclein beta): S118 (HPRD); S118 (neXtProt); S118 (UniProt); PMID 10852916
- SNCG (synuclein gamma): S124 (HPRD); S124 (neXtProt); PMID 10852916, 18669648
- ST13 (ST13 Hsp70 interacting protein): S346 (neXtProt); S346 (SIGNOR); S346 (UniProt); PMID 21728385
- TP53 (tumor protein p53): T55 (neXtProt); T55 (SIGNOR); T55 (UniProt); PMID 20124405, 22223642, 15053879
